A human signalling or metabolic network element (an asterisk marks a variant)

[Definition]
P12 == (CALR,CANX) -> Ca2+

[Steps]
1. P12 (p12I) forms a complex with (CALR,CANX).
2. (CALR,CANX) leads to Ca2+ (Calcium cation).

[Perturbants]
* K23069 (P12)  p12I; HTLV-1 accessory protein p12I

[Metabolites]
* Calcium cation (C00076)

[Genes]
* CALR; calreticulin (GeneID 811)
* CANX; calnexin (GeneID 821)

The network described above: HTLV-1 p12 to calcineurin signaling pathway
KEGG network element N00490, Homo sapiens
Type: Pathogen

[Network maps]
* TCR/BCR signaling (nt06537)
* Calcium signaling (cancer) (nt06220)
* Human T-cell leukemia virus 1 (HTLV-1) (nt06160)

[Pathways]
* Human T-cell leukemia virus 1 infection (hsa05166)

[Diseases]
* Adult T-cell leukemia (H00009)

[References]
* Edwards D et al. Orf-I and orf-II-encoded proteins in HTLV-1 infection and persistence. Viruses 3:861-85 (2011) doi:10.3390/v3060861
* Sinet F. Complex splicing in the human T-cell leukemia virus (HTLV) family of retroviruses: a number of proteins play a key role in the establishment and maintenance of viral infection. BioSciences Master Reviews, July 2013
